Compound: Cajanol
KEGG compound C10204

## Properties
Formula: C17H16O6
Exact mass: 316.0947
Mol weight: 316.30

## Classification
Lipids > PK  Polyketides > PK12 Flavonoids > PK1205 Isoflavonoids
Phytochemical compounds > Flavonoids > Isoflavonoids > Isoflavanones

## Cross-references
CAS: 61020-70-0
PubChem: 12390
ChEBI: 70034
LIPIDMAPS: LMPK12050499
KNApSAcK: C00002513
NIKKAJI: J18.066A
